MNXR112590: R09153

Reaction: coenzyme M (MNXM399) = sulfoacetaldehyde (MNXM434)
Not balanced or not checked.
Compounds:
- coenzyme M (MNXM399; chebi:58319), C2H5O3S2, charge -1, SMILES O=S(=O)([O-])CCS
- sulfoacetaldehyde (MNXM434; chebi:58246), C2H3O4S, charge -1, SMILES O=CCS(=O)(=O)[O-]

The same reaction in each source database:
- KEGG R09153: Sulfoacetaldehyde <=> Coenzyme M
- ModelSEED rxn16015 (R09153): Sulfoacetaldehyde = CoM
